The Sprotetonate-type Ionophore (Spirohexanolide) Family (TC 1.D.41)
============================================================

Transporter Classification Database family. Class 1: Channels/Pores; subclass 1.D: Non-Ribosomally Synthesized Channels.

Spirohexanolide A (1a) and B (1b) comprise a family of spirotetonate products that have ionophoric activities, presumably functioning like nisin. They are produced by Streptomyces plantensis (Jones et al. 2010).